imeglimin
Homo sapiens, Comparative Toxicogenomics Database, MeSH C575881

Imeglimin results in increased expression of mRNA:
- ABCC8, ACVR1B, ACVR1C, ATF3, MT-ATP6, DDIT3, ELF3, FZD3, FZD5, FZD6, INHBB, INS, KCNJ11, MAFA, NEUROD1, PAX6, PCSK1, PCSK2, PDX1, PPP1R15A, RFX6, UCN3 (PMID 39829307)
- GDF15, MT1X (PMID 36639407)

Imeglimin results in decreased expression of mRNA:
- DDIT4, NDRG1 (PMID 36639407)
- GCG (PMID 40713970)

Imeglimin results in increased phosphorylation of protein:
- PRKAA1, PRKAA2 (PMID 36639407)

Imeglimin results in decreased secretion of protein:
- GCG (PMID 40713970)

Interactions in context:
- [imeglimin co-treated with Glucose] promotes the reaction [Thapsigargin results in increased expression of ATF3 mRNA] (PMID 34588186)
- [imeglimin co-treated with Glucose] promotes the reaction [Thapsigargin results in increased expression of ATF4 mRNA] (PMID 34588186)
- imeglimin inhibits the reaction [Lipopolysaccharides results in increased expression of CASP1 mRNA] (PMID 38677784)
- [imeglimin co-treated with Glucose] promotes the reaction [Thapsigargin results in increased expression of DDIT3 mRNA] (PMID 34588186)
- imeglimin inhibits the reaction [Lipopolysaccharides results in increased expression of IL1B mRNA] (PMID 38677784)
- imeglimin inhibits the reaction [Lipopolysaccharides results in increased expression of IL1B protein] (PMID 38677784)
- imeglimin inhibits the reaction [Lipopolysaccharides results in increased secretion of IL1B protein] (PMID 38677784)
- imeglimin inhibits the reaction [Lipopolysaccharides results in increased expression of IL6 protein] (PMID 38677784)
- imeglimin inhibits the reaction [Lipopolysaccharides results in increased secretion of IL6 protein] (PMID 38677784)
- imeglimin inhibits the reaction [Lipopolysaccharides results in increased phosphorylation of MAPK1 protein] (PMID 38677784)
- imeglimin inhibits the reaction [Lipopolysaccharides results in increased phosphorylation of MAPK3 protein] (PMID 38677784)
- imeglimin inhibits the reaction [Lipopolysaccharides results in increased phosphorylation of MAPK8 protein] (PMID 38677784)
- [imeglimin co-treated with Glucose] promotes the reaction [Thapsigargin results in increased expression of NFE2L2 mRNA] (PMID 34588186)
- imeglimin inhibits the reaction [Lipopolysaccharides results in increased expression of NLRP3 mRNA] (PMID 38677784)
- imeglimin inhibits the reaction [Lipopolysaccharides results in increased expression of NLRP3 protein] (PMID 38677784)
- [imeglimin co-treated with Glucose] promotes the reaction [Thapsigargin results in increased expression of PPP1R15A mRNA] (PMID 34588186)
- STK11 affects the reaction [imeglimin results in increased phosphorylation of PRKAA1 protein] (PMID 36639407)
- STK11 affects the reaction [imeglimin results in increased phosphorylation of PRKAA2 protein] (PMID 36639407)
- imeglimin inhibits the reaction [Lipopolysaccharides results in increased secretion of TNF protein] (PMID 38677784)

Effects on cell and tissue processes:
- alanosine inhibits the reaction [imeglimin inhibits the reaction [Glucose results in increased apoptotic process]], in Islets of Langerhans (PMID 40638403)
- imeglimin inhibits the reaction [Glucose results in increased apoptotic process], in Islets of Langerhans (PMID 40638403)
- imeglimin inhibits the reaction [Lipopolysaccharides results in increased cell death], in Macrophages, THP-1 Cells (PMID 38677784)
- imeglimin inhibits the reaction [[Lipopolysaccharides results in increased positive regulation of reactive oxygen species biosynthetic process] which results in increased abundance of Reactive Oxygen Species], in Macrophages, THP-1 Cells (PMID 38677784)
- imeglimin inhibits the reaction [Glucose results in increased positive regulation of type B pancreatic cell apoptotic process], in Islets of Langerhans (PMID 34588186)
- imeglimin inhibits the reaction [Thapsigargin results in increased positive regulation of type B pancreatic cell apoptotic process], in Pluripotent Stem Cells, Insulin-Secreting Cells (PMID 34588186)
- imeglimin inhibits the reaction [Lipopolysaccharides affects regulation of mitochondrial membrane potential], in Macrophages, THP-1 Cells, Mitochondria, Mitochondrial Membranes (PMID 38677784)
- imeglimin inhibits the reaction [[TNF protein co-treated with IFNG protein] results in decreased type B pancreatic cell differentiation], in Induced Pluripotent Stem Cells, Insulin-Secreting Cells, Cells, Cultured (PMID 39829307)
- imeglimin results in increased type B pancreatic cell differentiation, in Induced Pluripotent Stem Cells, Insulin-Secreting Cells, Cells, Cultured (PMID 39829307)
